One subsystem of Haecon_GEMv05, a genome-scale metabolic model of Haemonchus contortus: 339 reactions and 34 genes (part 2 of 2).

180. MAR03535
   3(S)-hydroxy-tetracosa-12,15,18,21-all-cis-tetraenoyl-CoA <=> H2O + trans,cis,cis,cis,cis-2,12,15,18,21-tetracosapentaenoyl-CoA  (endoplasmic reticulum)
   Genes: V3C99_009904
   Evidence: PMID 10970790

181. MAR03507
   H+ + NADPH + trans,cis,cis,cis,cis-2,12,15,18,21-tetracosapentaenoyl-CoA <=> 12,15,18,21-tetracosatetraenoyl-CoA + NADP+  (endoplasmic reticulum)
   Genes: V3C99_009904
   Evidence: PMID 10970790

182. MAR03404, EC 1.2.1.48
   (5Z,8Z,11Z,14Z,17Z)-eicosapentaenoyl-CoA + H+ + malonyl-CoA => CO2 + CoA + 3-oxo-docosa-7,10,13,16,19-all-cis-pentaenoyl-CoA  (endoplasmic reticulum)
   Genes: V3C99_007688 or V3C99_008382 or V3C99_008516 or V3C99_009904
   Evidence: PMID 10970790

183. MAR03405, EC 6.2.1.24
   H+ + NADPH + 3-oxo-docosa-7,10,13,16,19-all-cis-pentaenoyl-CoA <=> NADP+ + 3(S)-hydroxy-docosa-7,10,13,16,19-all-cis-pentaenoyl-CoA  (endoplasmic reticulum)
   Genes: V3C99_009904
   Evidence: PMID 10970790

184. MAR03410, EC 1.2.1.48
   3(S)-hydroxy-docosa-7,10,13,16,19-all-cis-pentaenoyl-CoA <=> H2O + 2-trans-7,10,13,16,19-all-cis-docosahexaenoyl-CoA  (endoplasmic reticulum)
   Genes: V3C99_009904
   Evidence: PMID 10970790

185. MAR03403, EC 1.14.11.18
   H+ + NADPH + 2-trans-7,10,13,16,19-all-cis-docosahexaenoyl-CoA <=> (7Z,10Z,13Z,16Z,19Z)-docosapentaenoyl-CoA + NADP+  (endoplasmic reticulum)
   Genes: V3C99_009904
   Evidence: PMID 10970790

186. MAR03415, EC 1.1.1.35
   (7Z,10Z,13Z,16Z,19Z)-docosapentaenoyl-CoA + H+ + malonyl-CoA => CO2 + CoA + 3-oxo-all-cis-6,9,12,15,18-tetracosapentaenoyl-CoA  (endoplasmic reticulum)
   Genes: V3C99_007688 or V3C99_008382 or V3C99_008516 or V3C99_009904
   Evidence: PMID 10970790

187. MAR03417, EC 1.3.3.6
   H+ + NADPH + 3-oxo-all-cis-6,9,12,15,18-tetracosapentaenoyl-CoA <=> NADP+ + 3(S)-hydroxy-tetracosa-9,12,15,18,21-all-cis-pentaenoyl-CoA  (endoplasmic reticulum)
   Genes: V3C99_009904
   Evidence: PMID 10970790

188. MAR03418, EC 4.2.1.17
   3(S)-hydroxy-tetracosa-9,12,15,18,21-all-cis-pentaenoyl-CoA <=> H2O + 2-trans-9,12,15,18,21-all-cis-tetracosahexaenoyl-CoA  (endoplasmic reticulum)
   Genes: V3C99_009904
   Evidence: PMID 10970790

189. MAR03412
   H+ + NADPH + 2-trans-9,12,15,18,21-all-cis-tetracosahexaenoyl-CoA <=> NADP+ + Tetracosa-9,12,15,18,21-All-Cis-Pentaenoyl Coenzyme A  (endoplasmic reticulum)
   Genes: V3C99_009904
   Evidence: PMID 10970790

190. MAR03437
   (4Z,7Z,10Z,13Z,16Z,19Z)-docosahexaenoyl-CoA + 3 H+ + NADPH <=> (7Z,10Z,13Z,16Z)-docosatetraenoyl-CoA + NADP+  (cytosol)
   Evidence: PMID 10970790

191. MAR03439
   (7Z,10Z,13Z,16Z)-docosatetraenoyl-CoA + malonyl-CoA => CO2 + CoA + H+ + 3-oxo-all-cis-6,9,12,15,18-tetracosapentaenoyl-CoA  (cytosol)
   Genes: V3C99_007688 or V3C99_008382 or V3C99_008516
   Evidence: PMID 10970790

192. MAR03438
   (4Z,7Z,10Z,13Z,16Z,19Z)-docosahexaenoyl-CoA + 3 H+ + NADPH <=> (7Z,10Z,13Z,16Z)-docosatetraenoyl-CoA + NADP+  (endoplasmic reticulum)
   Genes: V3C99_009904
   Evidence: PMID 10970790

193. MAR03440, EC 1.1.1.50
   (7Z,10Z,13Z,16Z)-docosatetraenoyl-CoA + malonyl-CoA => CO2 + CoA + H+ + 3-oxo-all-cis-6,9,12,15,18-tetracosapentaenoyl-CoA  (endoplasmic reticulum)
   Genes: V3C99_007688 or V3C99_008382 or V3C99_008516 or V3C99_009904
   Evidence: PMID 10970790

194. MAR03443, EC 1.1.1.145
   arachidonyl-CoA + H+ + malonyl-CoA => CO2 + CoA + 3-oxo-docosa-7,10,13,16-all-cis-tetraenoyl-CoA  (endoplasmic reticulum)
   Genes: V3C99_007688 or V3C99_008382 or V3C99_008516 or V3C99_009904
   Evidence: PMID 10970790

195. MAR03451
   H+ + NADPH + 3-oxo-docosa-7,10,13,16-all-cis-tetraenoyl-CoA <=> NADP+ + 3(S)-hydroxy-docosa-7,10,13,16-all-cis-tetraenoyl-CoA  (endoplasmic reticulum)
   Genes: V3C99_009904
   Evidence: PMID 10970790

196. MAR03465
   3(S)-hydroxy-docosa-7,10,13,16-all-cis-tetraenoyl-CoA <=> H2O + (2E,7Z,10Z,13Z,16Z)-docosapentaenoyl-CoA  (endoplasmic reticulum)
   Genes: V3C99_009904
   Evidence: PMID 10970790

197. MAR03485
   H+ + linoleoyl-CoA + malonyl-CoA => CO2 + CoA + 3-oxoeicosa-cis,cis-11,14-dienoyl-CoA  (endoplasmic reticulum)
   Genes: V3C99_007688 or V3C99_008382 or V3C99_008516 or V3C99_009904
   Evidence: PMID 10970790

198. MAR03487
   H+ + NADPH + 3-oxoeicosa-cis,cis-11,14-dienoyl-CoA <=> NADP+ + (3S)-hydroxy-eicosa-cis,cis-11,14-dienoyl-CoA  (endoplasmic reticulum)
   Genes: V3C99_009904
   Evidence: PMID 10970790

199. MAR03490
   (3S)-hydroxy-eicosa-cis,cis-11,14-dienoyl-CoA <=> H2O + trans,cis,cis-2,11,14-eicosatrienoyl-CoA  (endoplasmic reticulum)
   Genes: V3C99_009904
   Evidence: PMID 10970790

200. MAR03492
   H+ + NADPH + trans,cis,cis-2,11,14-eicosatrienoyl-CoA <=> (11Z,14Z)-eicosadienoyl-CoA + NADP+  (endoplasmic reticulum)
   Genes: V3C99_009904
   Evidence: PMID 10970790

201. 3-Hydroxyacyl Coenzyme A Dehydrogenase, EC 1.1.1.35
   NAD+ + 24(R),25(R)-Varanoyl Coenzyme A <=> H+ + NADH + 24-Oxo-25(R)-Trihydroxycoprostanoyl Coenzyme A  (cytosol)
   Evidence: PMID 10709654

202. Acyl Coenzyme A Oxidase, EC 1.3.3.6
   FAD + Cis-6-Dodecenoyl Coenzyme A => FADH2 + trans,cis-lauro-2,6-dienoyl-CoA  (peroxisome)
   Genes: V3C99_004769
   Evidence: PMID 11356164, 7775433

203. Acyl Coenzyme A Oxidase, EC 1.3.3.6
   4-cis-decenoyl-CoA + O2 => 2-trans-4-cis-decadienoyl-CoA + H2O2  (mitochondria)
   Genes: V3C99_004769
   Evidence: PMID 11356164, 7775433

204. Transport of 2-Methylcrotonoyl Coenzyme A into Cytosol
   tiglyl-CoA [mitochondria] <=> tiglyl-CoA [cytosol]
   Genes: V3C99_005162
   Evidence: PMID 20511713, 11859412, 16908521, 8001684

205. Transport of (R)-3-Hydroxybutanoyl Coenzyme A into Cytosol
   (R)-3-hydroxybutanoyl-CoA [mitochondria] <=> (R)-3-hydroxybutanoyl-CoA [cytosol]
   Genes: V3C99_005162
   Evidence: PMID 20511713, 11859412, 16908521, 8001684

206. Transport of Decanoate (N-C10:0) into the E.R. by Diffusion
   decanoic acid [cytosol] <=> decanoic acid [endoplasmic reticulum]
   Evidence: PMID 20086080, 16829065, 19801636, 10446294

207. Absorption Or Uptake of 13-Docosenoic Acid into Cells
   ATP [cytosol] + cis-erucic acid [extracellular] + CoA [cytosol] => AMP [cytosol] + PPi [cytosol] + 13-Docosenoyl Coenzyme A [cytosol]
   Genes: V3C99_008969 or V3C99_009717
   Evidence: PMID 16868315, 17901542, 16357361, 17495600

208. Transport of Docosanoic Acid by Diffusion
   behenic acid [cytosol] <=> behenic acid [endoplasmic reticulum]
   Evidence: PMID 10331655, 11478365

209. Transport of Docosanedioic Acid by Diffusion
   Docosanedioicacid [endoplasmic reticulum] <=> Docosanedioicacid [cytosol]
   Evidence: PMID 10331655, 11478366

210. Excretion of Docosanedioic Acid
   Docosanedioicacid [cytosol] <=> Docosanedioicacid [extracellular]
   Evidence: PMID 15716582

211. Fatty Acid Beta Oxidation (C10:2->C10:3), Peroxisomal
   FAD + 4,7-Decadienoyl Coenzyme A => FADH2 + 2,4,7-Decatrienoyl Coenzyme A  (peroxisome)
   Genes: V3C99_004769
   Evidence: PMID 18536048, 17458872

212. Fatty Acid Beta Oxidation (C10:2->C8:1), Mitochondrial
   CoA + H2O + NAD+ + 2,7-Decadienoyl Coenzyme A => acetyl-CoA + H+ + NADH + 5-Octenoyl Coenzyme A  (mitochondria)
   Genes: V3C99_000507 and V3C99_004001 and V3C99_018939
   Evidence: PMID 20195903, 20490924, 17143551

213. Fatty Acid Beta Oxidation (C8:1->C6:1), Mitochondrial
   CoA + FAD + H2O + NAD+ + 5-Octenoyl Coenzyme A => acetyl-CoA + FADH2 + H+ + NADH + 3-Hexenoyl Coenzyme A  (mitochondria)
   Genes: V3C99_000507 and V3C99_004001 and V3C99_018939
   Evidence: PMID 20195903, 20490924, 17143551

214. Isomerization (C10:2), Peroxisomal
   3,7-Decadienoyl Coenzyme A => 2,7-Decadienoyl Coenzyme A  (peroxisome)
   Genes: V3C99_013502
   Evidence: PMID 1495956, 2303409, 10419495, 3582650

215. Fatty Acid Beta Oxidation (C12:3->C10:2), Mitochondrial
   CoA + H2O + NAD+ + 2,6,9-Dodecatrienoyl Coenzyme A => acetyl-CoA + H+ + NADH + 4,7-Decadienoyl Coenzyme A  (mitochondria)
   Genes: V3C99_000507 and V3C99_004001 and V3C99_018939
   Evidence: PMID 20195903, 20490924, 17143551

216. Fatty Acid Beta Oxidation (C14:2->C12:2), Peroxisomal
   CoA + FAD + H2O + NAD+ + 5,8-Tetradecadienoyl Coenzyme A => acetyl-CoA + FADH2 + H+ + NADH + 3,6-Dodecadienoyl Coenzyme A  (peroxisome)
   Genes: V3C99_004769
   Evidence: PMID 20558530

217. Isomerization (C12:2), Peroxisomal
   3,6-Dodecadienoyl Coenzyme A => 2,6-Dodecadienoyl Coenzyme A  (peroxisome)
   Genes: V3C99_013502
   Evidence: PMID 1495956, 2303409, 10419495, 3582650

218. Fatty Acid Beta Oxidation (C14:3->C12:3), Peroxisomal
   CoA + FAD + H2O + NAD+ + 5,8,11-Tetradecatrienoyl Coenzyme A => acetyl-CoA + FADH2 + H+ + NADH + 3,6,9-Dodecatrienoyl Coenzyme A  (peroxisome)
   Genes: V3C99_004769
   Evidence: PMID 20558530

219. Isomerization (C12:3), Peroxisomal
   3,6,9-Dodecatrienoyl Coenzyme A => 2,6,9-Dodecatrienoyl Coenzyme A  (peroxisome)
   Genes: V3C99_013502
   Evidence: PMID 1495956, 2303409, 10419495, 3582650

220. Fatty Acid Beta Oxidation (C16:3->C16:4), Peroxisomal
   FAD + 4,7,10-Hexadecatrienoyl Coenzyme A => FADH2 + 2,4,7,10-Hexadecatetraenoyl Coenzyme A  (peroxisome)
   Genes: V3C99_004769
   Evidence: PMID 18536048, 17458872

221. Isomerization (C16:3), Peroxisomal
   3,7,10-Hexadecatrienoyl Coenzyme A => 2,7,10-Hexadecatrienoyl Coenzyme A  (peroxisome)
   Genes: V3C99_013502
   Evidence: PMID 1495956, 2303409, 10419495, 3582650

222. Fatty Acid Beta Oxidation (C16:4->C14:3), Mitochondrial
   CoA + H2O + NAD+ + 2,7,10,13-Hexadecatetraenoyl Coenzyme A => acetyl-CoA + H+ + NADH + 5,8,11-Tetradecatrienoyl Coenzyme A  (mitochondria)
   Genes: V3C99_002456 and V3C99_005832
   Evidence: PMID 20195903, 20490924, 17143551

223. Fatty Acid Beta Oxidation (C14:3->C12:3), Mitochondrial
   CoA + FAD + H2O + NAD+ + 5,8,11-Tetradecatrienoyl Coenzyme A => acetyl-CoA + FADH2 + H+ + NADH + 3,6,9-Dodecatrienoyl Coenzyme A  (mitochondria)
   Genes: V3C99_002456 and V3C99_005832 and V3C99_013637
   Evidence: PMID 20195903, 20490924, 17143551

224. Isomerization (C16:4), Peroxisomal
   3,7,10,13-Hexadecatetraenoyl Coenzyme A => 2,7,10,13-Hexadecatetraenoyl Coenzyme A  (peroxisome)
   Genes: V3C99_013502
   Evidence: PMID 1495956, 2303409, 10419495, 3582650

225. Fatty Acid Beta Oxidation (C16->C14), Mitochondrial
   CoA + FAD + H2O + NAD+ + palmitoyl-CoA => acetyl-CoA + FADH2 + H+ + myristoyl-CoA + NADH  (mitochondria)
   Genes: V3C99_002456 and V3C99_005832 and V3C99_013637
   Evidence: PMID 20195903, 20490924, 17143551

226. Fatty Acid Beta Oxidation (C14->C12), Mitochondrial
   CoA + FAD + H2O + myristoyl-CoA + NAD+ => acetyl-CoA + FADH2 + H+ + lauroyl-CoA + NADH  (mitochondria)
   Genes: V3C99_002456 and V3C99_005832 and V3C99_013637
   Evidence: PMID 20195903, 20490924, 17143551

227. Fatty Acid Beta Oxidation (C12->C10), Mitochondrial
   CoA + FAD + H2O + lauroyl-CoA + NAD+ => acetyl-CoA + decanoyl-CoA + FADH2 + H+ + NADH  (mitochondria)
   Genes: V3C99_000507 and V3C99_004001 and V3C99_018939
   Evidence: PMID 20195903, 20490924, 17143551

228. Fatty Acid Beta Oxidation (C12->Ohc12), Mitochondrial
   FAD + H2O + lauroyl-CoA => (S)-3-hydroxydodecanoyl-CoA + FADH2  (mitochondria)
   Genes: V3C99_004001
   Evidence: PMID 1730577

229. Transport of (S)-3-Hydroxydodecanoyl Coenzyme A from Mitochondria into the Cytosol
   (S)-3-hydroxydodecanoyl-CoA [mitochondria] <=> (S)-3-hydroxydodecanoyl-CoA [cytosol]
   Genes: V3C99_005162
   Evidence: PMID 20511713, 11859412, 16908521, 8001684

230. Fatty Acid Beta Oxidation (C14->C14Oh), Mitochondrial
   FAD + H2O + myristoyl-CoA => (S)-3-hydroxytetradecanoyl-CoA + FADH2  (mitochondria)
   Genes: V3C99_005832 and V3C99_013637
   Evidence: PMID 11427448

231. Transport of (S)-3-Hydroxytetradecanoyl Coenzyme A from Mitochondria into the Cytosol
   (S)-3-hydroxytetradecanoyl-CoA [mitochondria] <=> (S)-3-hydroxytetradecanoyl-CoA [cytosol]
   Genes: V3C99_005162
   Evidence: PMID 20511713, 11859412, 16908521, 8001684

232. Fatty Acid Beta Oxidation (C16->C16Oh), Mitochondrial
   FAD + H2O + palmitoyl-CoA => FADH2 + 3-Hydroxyhexadecanoyl Coenzyme A  (mitochondria)
   Genes: V3C99_005832 and V3C99_013637
   Evidence: PMID 9510849, 10657369

233. Transport of 3-Hydroxyhexadecanoylcoa from Mitochondria into the Cytosol
   3-Hydroxyhexadecanoyl Coenzyme A [mitochondria] <=> 3-Hydroxyhexadecanoyl Coenzyme A [cytosol]
   Genes: V3C99_005162
   Evidence: PMID 20511713, 11859412, 16908521, 8001684

234. Fatty Acid Beta Oxidation (C17->C15), Mitochondrial
   CoA + FAD + H2O + heptadecanoyl-CoA + NAD+ => acetyl-CoA + FADH2 + H+ + NADH + pentadecanoyl-CoA  (mitochondria)
   Genes: V3C99_002456 and V3C99_005832 and V3C99_013637
   Evidence: PMID 18391478

235. Fatty Acid Beta Oxidation (C15->C13), Mitochondrial
   CoA + FAD + H2O + NAD+ + pentadecanoyl-CoA => acetyl-CoA + FADH2 + H+ + NADH + tridecanoyl-CoA  (mitochondria)
   Genes: V3C99_002456 and V3C99_005832 and V3C99_013637
   Evidence: PMID 18391478

236. Fatty Acid Beta Oxidation (C13->C11), Mitochondrial
   CoA + FAD + H2O + NAD+ + tridecanoyl-CoA => acetyl-CoA + FADH2 + H+ + NADH + undecanoyl-CoA  (mitochondria)
   Genes: V3C99_002456 and V3C99_005832 and V3C99_013637
   Evidence: PMID 18391478

237. Fatty Acid Beta Oxidation (C11->C9), Mitochondrial
   CoA + FAD + H2O + NAD+ + undecanoyl-CoA => acetyl-CoA + FADH2 + H+ + NADH + nonanoyl-CoA  (mitochondria)
   Genes: V3C99_000507 and V3C99_004001 and V3C99_018939
   Evidence: PMID 18391478

238. Fatty Acid Beta Oxidation (C9->C7), Mitochondrial
   CoA + FAD + H2O + NAD+ + nonanoyl-CoA => acetyl-CoA + FADH2 + H+ + heptanoyl-CoA + NADH  (mitochondria)
   Genes: V3C99_000507 and V3C99_004001 and V3C99_018939
   Evidence: PMID 18391478

239. Fatty Acid Beta Oxidation (C7->C5), Mitochondrial
   CoA + FAD + H2O + heptanoyl-CoA + NAD+ => acetyl-CoA + FADH2 + H+ + NADH + pentanoyl-CoA  (mitochondria)
   Genes: V3C99_000507 and V3C99_004001 and V3C99_018939
   Evidence: PMID 18391478

240. Fatty Acid Beta Oxidation (C5->C3), Mitochondrial
   CoA + FAD + H2O + NAD+ + pentanoyl-CoA => acetyl-CoA + FADH2 + H+ + NADH + propanoyl-CoA  (mitochondria)
   Genes: V3C99_000507 and V3C99_004001 and V3C99_018939
   Evidence: PMID 10200137

241. Fatty Acid Beta Oxidation (C18:1->C16:1), Mitochondrial
   CoA + FAD + H2O + NAD+ + 11-Octadecenoyl Coenzyme A => acetyl-CoA + FADH2 + H+ + NADH + palmitoleoyl-CoA  (mitochondria)
   Genes: V3C99_002456 and V3C99_005832 and V3C99_013637
   Evidence: PMID 20195903, 20490924, 17143551

242. Fatty Acid Beta Oxidation (C18:1->C18:1Oh), Mitochondrial
   FAD + H2O + Octadecenoyl Coenzyme A => FADH2 + 3-Hydroxyoctadecenoyl Coenzyme A  (mitochondria)
   Genes: V3C99_005832 and V3C99_013637
   Evidence: PMID 9510849

243. Transport of 3-Hydroxyoctadecenoylcoa from Mitochondria into the Cytosol
   3-Hydroxyoctadecenoyl Coenzyme A [mitochondria] <=> 3-Hydroxyoctadecenoyl Coenzyme A [cytosol]
   Genes: V3C99_005162
   Evidence: PMID 20511713, 11859412, 16908521, 8001684

244. Fatty Acid Beta Oxidation (C18:3->C16:3), Mitochondrial
   CoA + FAD + H2O + linolenoyl-CoA + NAD+ => acetyl-CoA + FADH2 + H+ + NADH + 7,10,13-Hexadecatrienoyl Coenzyme A  (mitochondria)
   Genes: V3C99_002456 and V3C99_005832 and V3C99_013637
   Evidence: PMID 20195903, 20490924, 17143551

245. Fatty Acid Beta Oxidation (C16:3->C14:3), Mitochondrial
   CoA + FAD + H2O + NAD+ + 7,10,13-Hexadecatrienoyl Coenzyme A => acetyl-CoA + FADH2 + H+ + NADH + 5,8,11-Tetradecatrienoyl Coenzyme A  (mitochondria)
   Genes: V3C99_002456 and V3C99_005832 and V3C99_013637
   Evidence: PMID 20195903, 20490924, 17143551

246. Hydrolysis of 7, 10, 13-Hexadecatrienoylcoa to 7, 10, 13-Hexadecatrienoic Acid, EC 3.1.2.2
   H2O + 7,10,13-Hexadecatrienoyl Coenzyme A => CoA + H+ + (Z,Z,Z)-7,10,13-Hexadecatrienoic Acid  (mitochondria)
   Genes: V3C99_002586 or V3C99_013654 or V3C99_015552 or V3C99_017659
   Evidence: PMID 11755680

247. Fatty Acid Beta Oxidation (C18:4->C16:3), Mitochondrial
   CoA + H2O + NAD+ + 2,6,9,12-Octadecatetraenoyl Coenzyme A => (4Z,7Z,10Z)-hexadecatrienoyl-CoA + acetyl-CoA + H+ + NADH  (mitochondria)
   Genes: V3C99_002456 and V3C99_005832
   Evidence: PMID 20195903, 20490924, 17143551

248. Fatty Acid Beta Oxidation (C18:4->C16:4), Mitochondrial
   (6Z,9Z,12Z,15Z)-octadecatetraenoyl-CoA + CoA + FAD + H2O + NAD+ => acetyl-CoA + FADH2 + H+ + NADH + 4,7,10,13-Hexadecatetraenoyl Coenzyme A  (mitochondria)
   Genes: V3C99_002456 and V3C99_005832 and V3C99_013637
   Evidence: PMID 20195903, 20490924, 17143551

249. Fatty Acid Beta Oxidation (C16:4->C16:5), Mitochondrial
   FAD + 4,7,10,13-Hexadecatetraenoyl Coenzyme A => FADH2 + 2,4,7,10,13-Hexadecapentaenoyl Coenzyme A  (mitochondria)
   Genes: V3C99_013637
   Evidence: PMID 17374501

250. Isomerization (C18:4), Peroxisomal
   3,6,9,12-Octadecatetraenoyl Coenzyme A => 2,6,9,12-Octadecatetraenoyl Coenzyme A  (peroxisome)
   Genes: V3C99_013502
   Evidence: PMID 1495956, 2303409, 10419495, 3582650

251. Fatty Acid Beta Oxidation (C18:5->C16:4), Mitochondrial
   CoA + H2O + NAD+ + 2,6,9,12,15-Octadecapentenoyl Coenzyme A => acetyl-CoA + H+ + NADH + 4,7,10,13-Hexadecatetraenoyl Coenzyme A  (mitochondria)
   Genes: V3C99_002456 and V3C99_005832 and V3C99_013637
   Evidence: PMID 20195903, 20490924, 17143551

252. Fatty Acid Beta Oxidation (C18->C18Oh), Mitochondrial
   FAD + H2O + stearoyl-CoA => FADH2 + (S)-3-Hydroxyoctadecanoyl Coenzyme A  (mitochondria)
   Genes: V3C99_005832 and V3C99_013637
   Evidence: PMID 11751554

253. Transport of (S)-3-Hydroxyoctadecanoyl Coenzyme A from Mitochondria into the Cytosol
   (S)-3-Hydroxyoctadecanoyl Coenzyme A [mitochondria] <=> (S)-3-Hydroxyoctadecanoyl Coenzyme A [cytosol]
   Genes: V3C99_005162
   Evidence: PMID 20511713, 11859412, 16908521, 8001684

254. Fatty Acid Beta Oxidation (C20:4->C20:5), Peroxisomal
   FAD + 5,8,11,14-Eicosatetraenoyl Coenzyme A => FADH2 + 2,5,8,11,14-Eicosapentaenoyl Coenzyme A  (peroxisome)
   Genes: V3C99_004769
   Evidence: PMID 18536048, 17458872

255. Fatty Acid Beta Oxidation (C22:5->C20:4), Mitochondrial
   CoA + H2O + NAD+ + 2,7,10,13,16-Docosapentenoyl Coenzyme A => acetyl-CoA + H+ + NADH + 5,8,11,14-Eicosatetraenoyl Coenzyme A  (mitochondria)
   Genes: V3C99_002456 and V3C99_005832
   Evidence: PMID 20195903, 20490924, 17143551

256. Fatty Acid Beta Oxidation (C20:4->C18:4), Mitochondrial
   CoA + FAD + H2O + NAD+ + 5,8,11,14-Eicosatetraenoyl Coenzyme A => acetyl-CoA + FADH2 + H+ + NADH + 3,6,9,12-Octadecatetraenoyl Coenzyme A  (mitochondria)
   Genes: V3C99_002456 and V3C99_005832 and V3C99_013637
   Evidence: PMID 20195903, 20490924, 17143551

257. Fatty Acid Beta Oxidation (C22:5->C22:6), Mitochondrial
   (4Z,7Z,10Z,13Z,16Z)-docosapentaenoyl-CoA + FAD => FADH2 + 2,4,7,10,13,16-Docosahexenoyl Coenzyme A  (mitochondria)
   Genes: V3C99_013637
   Evidence: PMID 17374501

258. Isomerization (C22:5), Peroxisomal
   3,7,10,13,16-Docosapentenoyl Coenzyme A => 2,7,10,13,16-Docosapentenoyl Coenzyme A  (peroxisome)
   Genes: V3C99_013502
   Evidence: PMID 1495956, 2303409, 10419495, 3582650

259. Fatty Acid Beta Oxidation (C22:6->C20:5), Mitochondrial
   CoA + H2O + NAD+ + 2,7,10,13,16,19-Docosahexenoyl Coenzyme A => acetyl-CoA + H+ + NADH + 5,8,11,14,17-Eicosapentenoyl Coenzyme A  (mitochondria)
   Genes: V3C99_002456 and V3C99_005832 and V3C99_013637
   Evidence: PMID 20195903, 20490924, 17143551

260. Fatty Acid Beta Oxidation (C20:5->C18:5), Mitochondrial
   CoA + FAD + H2O + NAD+ + 5,8,11,14,17-Eicosapentenoyl Coenzyme A => acetyl-CoA + FADH2 + H+ + NADH + 3,6,9,12,15-Octadecapentenoyl Coenzyme A  (mitochondria)
   Genes: V3C99_002456 and V3C99_005832 and V3C99_013637
   Evidence: PMID 20195903, 20490924, 17143551

261. Hydrolysis of 5, 8, 11, 14, 17-Eicosapentenoylcoa to 5, 8, 11, 14, 17-Eicosapentenoic Acid, EC 3.1.2.2
   H2O + 5,8,11,14,17-Eicosapentenoyl Coenzyme A => CoA + H+ + 5,8,11,14,17-Eicosapentenoic Acid  (mitochondria)
   Genes: V3C99_002586 or V3C99_013654 or V3C99_015552 or V3C99_017659
   Evidence: PMID 11755680

262. Fatty Acid Beta Oxidation (C22:6->C22:7), Mitochondrial
   (4Z,7Z,10Z,13Z,16Z,19Z)-docosahexaenoyl-CoA + FAD => FADH2 + 2,4,7,10,13,16,19-Docosaheptenoyl Coenzyme A  (mitochondria)
   Genes: V3C99_013637
   Evidence: PMID 17374501

263. Fatty Acid Beta Oxidation (C24:1->C22:1), Peroxisomal
   (15Z)-tetracosenoyl-CoA + CoA + FAD + H2O + NAD+ => acetyl-CoA + FADH2 + H+ + NADH + 13-Docosenoyl Coenzyme A  (peroxisome)
   Genes: V3C99_004769
   Evidence: PMID 20626744

264. Fatty Acid Beta Oxidation (C22:1->C20:1), Peroxisomal
   CoA + FAD + H2O + NAD+ + 13-Docosenoyl Coenzyme A => acetyl-CoA + FADH2 + H+ + NADH + 11-Eicosenoyl Coenzyme A  (peroxisome)
   Genes: V3C99_004769
   Evidence: PMID 20626744

265. Fatty Acid Beta Xoidation (C20:1->C18:1), Peroxisomal
   CoA + FAD + H2O + NAD+ + 11-Eicosenoyl Coenzyme A => acetyl-CoA + FADH2 + H+ + NADH + 9-Octadecenoyl Coenzyme A  (peroxisome)
   Genes: V3C99_004769
   Evidence: PMID 20626744, 3821403

266. Fatty Acid Beta Xoidation (C18:1->C16:1), Peroxisomal
   CoA + FAD + H2O + NAD+ + 9-Octadecenoyl Coenzyme A => 7-hexadecenoyl-CoA + acetyl-CoA + FADH2 + H+ + NADH  (peroxisome)
   Genes: V3C99_004769
   Evidence: PMID 10709653, 11296696, 11330072, 16766224, 3821403

267. Fatty Acid Beta Xoidation (C16:1->C14:1), Peroxisomal
   7-hexadecenoyl-CoA + CoA + FAD + H2O + NAD+ => 5-tetradecenoyl-CoA + acetyl-CoA + FADH2 + H+ + NADH  (peroxisome)
   Genes: V3C99_004769
   Evidence: PMID 10709653, 11296696, 11330072, 16766224

268. Fatty Acid Beta Xoidation (C14:1->C12:1), Peroxisomal
   5-tetradecenoyl-CoA + CoA + FAD + H2O + NAD+ => (3Z)-dodecenoyl-CoA + acetyl-CoA + FADH2 + H+ + NADH  (peroxisome)
   Genes: V3C99_004769
   Evidence: PMID 10709653, 11296696, 11330072, 16766224

269. Fatty Acid Beta Oxidation (C5->C5Oh), Mitochondrial
   3-methylcrotonyl-CoA + H2O => 3-Hydroxyisovaleryl Coenzyme A  (mitochondria)
   Genes: V3C99_008624
   Evidence: PMID 8582058

270. Transport of 3-Hydroxyisovalerylcoa from Mitochondria into the Cytosol
   3-Hydroxyisovaleryl Coenzyme A [mitochondria] <=> 3-Hydroxyisovaleryl Coenzyme A [cytosol]
   Genes: V3C99_005162
   Evidence: PMID 20511713, 11859412, 16908521, 8001684

271. Fatty Acid Beta Oxidation (C8:1->C6:1), Peroxisomal
   CoA + FAD + H2O + NAD+ + 5-Octenoyl Coenzyme A => acetyl-CoA + FADH2 + H+ + NADH + 3-Hexenoyl Coenzyme A  (peroxisome)
   Genes: V3C99_004769
   Evidence: PMID 20558530

272. Isomerization (C6:1), Peroxisomal
   3-Hexenoyl Coenzyme A => (2E)-hexenoyl-CoA  (peroxisome)
   Genes: V3C99_013502
   Evidence: PMID 1495956, 2303409, 10419495, 3582650

273. Fatty Acid Beta Oxidation (C9Br->C7Br), Mitochondrial
   CoA + FAD + H2O + NAD+ + 4,8-Dimethylnonanoyl Coenzyme A => acetyl-CoA + FADH2 + H+ + NADH + 2,6-Dimethyl Heptanoyl Coenzyme A  (mitochondria)
   Evidence: PMID 9469587, 9714723, 11591435

274. Fatty Acid Beta Oxidation Trans (C12:2->C10:1), Mitochondrial
   CoA + H2O + NAD+ + Trans2,6Dodecadienoyl Coenzyme A => acetyl-CoA + H+ + NADH + Trans4Decenoyl Coenzyme A  (mitochondria)
   Genes: V3C99_000507 and V3C99_004001 and V3C99_018939
   Evidence: PMID 20195903, 20490924, 17143551

275. Fatty Acid Beta Oxidation Trans (C18:2->C16:2), Mitochondrial
   (6Z,9Z)-octadecadienoyl-CoA + CoA + FAD + H2O + NAD+ => acetyl-CoA + FADH2 + H+ + NADH + Trans7,10-Hexadecadienoyl Coenzyme A  (mitochondria)
   Genes: V3C99_002456 and V3C99_005832 and V3C99_013637
   Evidence: PMID 20195903, 20490924, 17143551

276. Fatty Acid Beta Oxidation (C16:2->C16:2Oh), Mitochondrial
   FAD + H2O + Trans7,10-Hexadecadienoyl Coenzyme A => FADH2 + 3-Hydroxy Trans7,10-Hexadecadienoyl Coenzyme A  (mitochondria)
   Genes: V3C99_005832 and V3C99_013637
   Evidence: PMID 21281499

277. Transport of 3-Hydroxy Trans7, 10-Hexadecadienoylcoa from Mitochondria into Cytosol
   3-Hydroxy Trans7,10-Hexadecadienoyl Coenzyme A [mitochondria] <=> 3-Hydroxy Trans7,10-Hexadecadienoyl Coenzyme A [cytosol]
   Genes: V3C99_005162
   Evidence: PMID 20511713, 11859412, 16908521, 8001684

278. Fatty Acid Beta Oxidation Trans (C16:2->C14:2), Mitochondrial
   CoA + FAD + H2O + NAD+ + Trans7,10-Hexadecadienoyl Coenzyme A => acetyl-CoA + FADH2 + H+ + NADH + Trans5,8Tetradecadienoyl Coenzyme A  (mitochondria)
   Genes: V3C99_002456 and V3C99_005832 and V3C99_013637
   Evidence: PMID 20195903, 20490924, 17143551

279. Fatty Acid Beta Oxidation (C14:2->C14:2Oh), Mitochondrial
   FAD + H2O + Trans5,8Tetradecadienoyl Coenzyme A => FADH2 + 3-Hydroxy Trans5,8Tetradecadienoyl Coenzyme A  (mitochondria)
   Genes: V3C99_005832 and V3C99_013637
   Evidence: PMID 21281499

280. Transport of 3-Hydroxytetradeca Dienoyl Coenzyme A from Mitochondria into Cytosol
   3-Hydroxy Trans5,8Tetradecadienoyl Coenzyme A [mitochondria] <=> 3-Hydroxy Trans5,8Tetradecadienoyl Coenzyme A [cytosol]
   Genes: V3C99_005162
   Evidence: PMID 20511713, 11859412, 16908521, 8001684

281. Fatty Acid Beta Oxidation Trans (C14:2->C12:2), Mitochondrial
   CoA + FAD + H2O + NAD+ + Trans5,8Tetradecadienoyl Coenzyme A => acetyl-CoA + FADH2 + H+ + NADH + Trans3,6Dodecadienoyl Coenzyme A  (mitochondria)
   Genes: V3C99_002456 and V3C99_005832 and V3C99_013637
   Evidence: PMID 20195903, 20490924, 17143551

282. Hydrolysis of Trans7, 10-Hexadecadienoylcoa to 7Z, 10Z-Hexadecadienoic Acid, EC 3.1.2.2
   H2O + Trans7,10-Hexadecadienoyl Coenzyme A => CoA + H+ + 7Z,10Z-Hexadecadienoic Acid  (mitochondria)
   Genes: V3C99_002586 or V3C99_013654 or V3C99_015552 or V3C99_017659
   Evidence: PMID 11755680

283. Transport of Glutaryl Coenzyme A from Mitochondria into Cytosol
   glutaryl-CoA [mitochondria] <=> glutaryl-CoA [cytosol]
   Genes: V3C99_005162
   Evidence: PMID 20511713, 11859412, 16908521, 8001684

284. Transport of (S)-3-Hydroxydecanoyl Coenzyme A from Mitochondria into the Cytosol
   (S)-hydroxydecanoyl-CoA [mitochondria] <=> (S)-hydroxydecanoyl-CoA [cytosol]
   Genes: V3C99_005162
   Evidence: PMID 20511713, 11859412, 16908521, 8001684

285. Transport of Isovaleryl Coenzyme A from Mitochondria into Cytosol
   isovaleryl-CoA [mitochondria] => isovaleryl-CoA [cytosol]
   Genes: V3C99_005162
   Evidence: PMID 20511713, 11859412, 16908521, 8001684

286. Uptake of Vaccenic Acid
   ATP [cytosol] + cis-vaccenic acid [extracellular] + CoA [cytosol] => AMP [cytosol] + PPi [cytosol] + 11-Octadecenoyl Coenzyme A [cytosol]
   Genes: V3C99_008969 or V3C99_009717
   Evidence: PMID 16868315, 17901542, 16357361, 17495600

287. Transport of W-Hydroxydecanoic Acid by Diffusion
   W-Hydroxydecanoicacid [endoplasmic reticulum] <=> W-Hydroxydecanoicacid [cytosol]
   Evidence: PMID 10331655, 11478366

288. Fatty Acid Omega Oxidation (W-Ohmc10->Dc10)
   H2O + 2 NAD+ + W-Hydroxydecanoicacid => 3 H+ + 2 NADH + Sebacicacid  (cytosol)
   Genes: V3C99_015227

289. Activation of Sebacic Acidd
   ATP + CoA + Sebacicacid => AMP + PPi + Sebacoyl Coenzyme A  (cytosol)
   Evidence: PMID 16103133

290. Transport of Sebacic Acid into Cytosol (Diffusion)
   Sebacicacid [peroxisome] <=> Sebacicacid [cytosol]
   Evidence: PMID 20086080, 16829065, 19801636, 10446294

291. Transport of W-Hydroxydocosanoic Acid by Diffusion
   W-Hydroxydocosanoicacid [endoplasmic reticulum] <=> W-Hydroxydocosanoicacid [cytosol]
   Evidence: PMID 10331655, 11478366

292. Fatty Acid Omega Oxidation (W-Ohc22->C22Dc)
   H2O + 2 NAD+ + W-Hydroxydocosanoicacid => 2 H+ + 2 NADH + Docosanedioicacid  (cytosol)
   Genes: V3C99_015227
   Evidence: PMID 15716582

293. Transport of W-Hydroxypalmitic Acid by Diffusion
   16-hydroxyhexadecanoic acid [endoplasmic reticulum] <=> 16-hydroxyhexadecanoic acid [cytosol]
   Evidence: PMID 10331655, 11478366

294. Fatty Acid Omega Oxidation (W-Ohc16->C16Dc)
   16-hydroxyhexadecanoic acid + H2O + 2 NAD+ => 3 H+ + 2 NADH + Hexadecanediocacid  (cytosol)
   Genes: V3C99_015227
   Evidence: PMID 15060085, 4062873

295. Transport of Hexadecanedioc Acid by Diffusion
   Hexadecanediocacid [cytosol] <=> Hexadecanediocacid [endoplasmic reticulum]
   Evidence: PMID 10331655, 11478366

296. Fatty Acid Activation (C16Dc), Endoplasmatic Reticulum
   ATP + CoA + Hexadecanediocacid => AMP + PPi + Hexadecanedioyl Coenzyme A  (endoplasmic reticulum)
   Genes: V3C99_008910
   Evidence: PMID 15060085, 4062873

297. Transport of Hexadecanedioyl Coa
   Hexadecanedioyl Coenzyme A [endoplasmic reticulum] <=> Hexadecanedioyl Coenzyme A [cytosol]
   Genes: V3C99_005162
   Evidence: PMID 20511713, 11859412, 16908521, 8001684

298. Transport of Hexadecanedioyl Coa
   Hexadecanedioyl Coenzyme A [endoplasmic reticulum] => Hexadecanedioyl Coenzyme A [peroxisome]
   Genes: V3C99_005162
   Evidence: PMID 20511713, 11859412, 16908521, 8001684

299. Fatty Acid Beta Oxidation (C16Dc->C14Dc), Peroxisomal
   CoA + FAD + H2O + NAD+ + Hexadecanedioyl Coenzyme A => acetyl-CoA + FADH2 + H+ + NADH + Tetradecanedioyl Coenzyme A  (peroxisome)
   Genes: V3C99_004769
   Evidence: PMID 15060085, 9827430

300. Fatty Acid Beta Oxidation (C14Dc->C12Dc), Peroxisomal
   CoA + FAD + H2O + NAD+ + Tetradecanedioyl Coenzyme A => acetyl-CoA + FADH2 + H+ + NADH + Dodecanedioyl Coenzyme A  (peroxisome)
   Genes: V3C99_004769
   Evidence: PMID 15060085, 9827430, 12651823

301. Thioesterification of Dodecanedioyl Coenzyme A for Release into Cytosol
   H2O + Dodecanedioyl Coenzyme A => CoA + H+ + Dodecanedioic Acid  (peroxisome)
   Genes: V3C99_013654 or V3C99_015552
   Evidence: PMID 15007068, 18538142, 16141203

302. Transport of Dodecanedioic Acid by Diffusion
   Dodecanedioic Acid [peroxisome] <=> Dodecanedioic Acid [cytosol]
   Evidence: PMID 20086080, 16829065, 19801636, 10446294

303. Activation of Dodecanedioic Acid
   ATP + CoA + Dodecanedioic Acid => AMP + PPi + Dodecanedioyl Coenzyme A  (cytosol)
   Evidence: PMID 16103133

304. Fatty Acid Beta Oxidation (C12Dc->C10Dc), Peroxisomal
   CoA + FAD + H2O + NAD+ + Dodecanedioyl Coenzyme A => acetyl-CoA + FADH2 + H+ + NADH + Sebacoyl Coenzyme A  (peroxisome)
   Genes: V3C99_004769
   Evidence: PMID 15060085, 9827430, 20543534

305. Fatty Acid Beta Oxidation (C10Dc->C8Dc)
   CoA + FAD + H2O + NAD+ + Sebacoyl Coenzyme A => acetyl-CoA + FADH2 + H+ + NADH + Suberyl Coenzyme A  (peroxisome)
   Genes: V3C99_004769
   Evidence: PMID 15060085, 9827430

306. Fatty Acid Beta Oxidation (C8Dc->C6Dc), Peroxisomal
   CoA + FAD + H2O + NAD+ + Suberyl Coenzyme A => acetyl-CoA + FADH2 + H+ + NADH + Adipoyl Coenzyme A  (peroxisome)
   Genes: V3C99_004769
   Evidence: PMID 15060085, 9827430

307. Production of Adipoyl Carnitine
   L-carnitine + Adipoyl Coenzyme A <=> CoA + Adipoyl Carnitine  (peroxisome)
   Genes: V3C99_013759
   Evidence: PMID 15060085, 18264800, 20560540

308. Thioesterification of Adipoyl Coenzyme A for Release into Cytosol
   H2O + Adipoyl Coenzyme A => CoA + H+ + Adipic Acid  (peroxisome)
   Genes: V3C99_013654 or V3C99_015552
   Evidence: PMID 15007068, 18538142, 16141203

309. Transport into Cytosol (Diffusion)
   Adipic Acid [peroxisome] <=> Adipic Acid [cytosol]
   Evidence: PMID 20086080, 16829065, 19801636, 10446294

310. Activation of Adipic Acid for Formation of Adipoyl Carnitine
   ATP + CoA + Adipic Acid => AMP + PPi + Adipoyl Coenzyme A  (cytosol)
   Evidence: PMID 16103133

311. Fatty Acid Beta Oxidation (C6Dc->C4Dc), Peroxisomal
   CoA + FAD + H2O + NAD+ + Adipoyl Coenzyme A => acetyl-CoA + FADH2 + H+ + NADH + succinyl-CoA  (peroxisome)
   Genes: V3C99_004769
   Evidence: PMID 15060085, 9827430

312. Production of Succinyl Carnitine
   L-carnitine + succinyl-CoA <=> CoA + Succinyl Carnitine  (peroxisome)
   Genes: V3C99_013759
   Evidence: PMID 15060085, 18264800, 20560540

313. Thioesterification of Succinyl Coenzyme A for Release into Cytosol
   H2O + succinyl-CoA => CoA + H+ + succinate  (peroxisome)
   Genes: V3C99_013654 or V3C99_015552 or V3C99_017659
   Evidence: PMID 15007068, 18538142, 16141203

314. Formation of 3-Hydroxy-Adipoyl Coa, EC 1.3.3.6, 4.2.1.17
   FAD + H2O + Adipoyl Coenzyme A => FADH2 + 3-Hydroxy-Adipoyl Coenzyme A  (peroxisome)
   Genes: (V3C99_004769 and V3C99_011883) or V3C99_004769
   Evidence: PMID 2739576
   Note: https://www.springer.com/gp/book/9789400957800

315. Formation of 3-Hydroxy-Adipate
   H2O + 3-Hydroxy-Adipoyl Coenzyme A => CoA + H+ + 3-Hydroxy-Adipate  (peroxisome)
   Evidence: PMID 2739576
   Note: https://www.springer.com/gp/book/9789400957800

316. Thioesterification of Suberyl Coenzyme A for Release into Cytosol
   H2O + Suberyl Coenzyme A => CoA + H+ + Suberic Acid  (peroxisome)
   Genes: V3C99_013654 or V3C99_015552
   Evidence: PMID 15007068, 18538142, 16141203

317. Transport of Suberic Acid into Cytosol (Diffusion)
   Suberic Acid [peroxisome] <=> Suberic Acid [cytosol]
   Evidence: PMID 20086080, 16829065, 19801636, 10446294

318. Activation of Suberic Acid for Formation of Suberyl Carnitine
   ATP + CoA + Suberic Acid => AMP + PPi + Suberyl Coenzyme A  (cytosol)
   Evidence: PMID 16103133

319. Production of Suberyl Carnitine
   L-carnitine + Suberyl Coenzyme A <=> CoA + Suberyl Carnitine  (peroxisome)
   Genes: V3C99_013759
   Evidence: PMID 15060085, 18264800, 20560540

320. Formation of 3-Hydoxy-Suberyl Coa, EC 1.3.3.6, 4.2.1.17
   FAD + H2O + Suberyl Coenzyme A => FADH2 + 3-Hydoxy-Suberyl Coenzyme A  (peroxisome)
   Genes: (V3C99_004769 and V3C99_011883) or V3C99_004769

321. Formation of 3-Hydoxy-Suberic Acid
   H2O + 3-Hydoxy-Suberyl Coenzyme A => CoA + H+ + 3-Hydoxy-Suberic Acid  (peroxisome)

322. Production of Sebacoyl Carnitine
   L-carnitine + Sebacoyl Coenzyme A <=> CoA + Sebacoyl Carnitine  (peroxisome)
   Genes: V3C99_013759
   Evidence: PMID 15060085, 18264800, 20560540

323. Thioesterification of Sebacoylcoa for Release into Cytosol
   H2O + Sebacoyl Coenzyme A => CoA + H+ + Sebacicacid  (peroxisome)
   Genes: V3C99_013654 or V3C99_015552
   Evidence: PMID 15007068, 18538142, 16141203

324. Formation of 3-Hydroxy-Sebacoyl Coa, EC 1.3.3.6, 4.2.1.17
   FAD + H2O + Sebacoyl Coenzyme A => FADH2 + 3-Hydroxy-Sebacoyl Coenzyme A  (peroxisome)
   Genes: (V3C99_004769 and V3C99_011883) or V3C99_004769
   Evidence: PMID 8295400, 14708889, 1444166

325. Formation of 3-Hydroxy-Sebacic Acid
   H2O + 3-Hydroxy-Sebacoyl Coenzyme A => CoA + H+ + 3-Hydroxy-Sebacic Acid  (peroxisome)
   Evidence: PMID 8295400, 14708889, 1444166

326. Production of Dodecanedioyl Carnitine
   L-carnitine + Dodecanedioyl Coenzyme A <=> CoA + Dodecanedioyl Carnitine  (peroxisome)
   Genes: V3C99_013759
   Evidence: PMID 15060085, 18264800, 20560540

327. Activation of Succinate
   ATP + CoA + succinate => AMP + PPi + succinyl-CoA  (cytosol)
   Evidence: PMID 16103133

328. Acylcoa Hydrolase, Cis, Cis-11, 14-Eicosadienoyl Coenzyme A, EC 3.1.2.2
   (11Z,14Z)-eicosadienoyl-CoA + H2O => CoA + H+ + Cis,Cis-11,14-Eicosadienoic Acid  (cytosol)

329. Hydrolysis of Tetradecadienoyl Coenzyme A to Cis-5, 8-Tetradecadienoic Acid, EC 3.1.2.2
   H2O + Tetradecadienoyl Coenzyme A => CoA + H+ + Cia-5,8, Tetradecadienoic Acid  (cytosol)

330. Hydrolysis of Fatty Acyl Coenzyme A (14:1)
   H2O + Tetradecenoyl Coenzyme A (N-C14:1) => (9E)-tetradecenoic acid + CoA + H+  (cytosol)
   Genes: V3C99_017659

331. Formation of 5-Hydroxy-Hexanoate
   H+ + hexanoic acid + NADPH + O2 => H2O + NADP+ + 5-Hydroxyhexanoic Acid  (cytosol)
   Evidence: PMID 8371066
   Note: https://www.springer.com/gp/book/9789400957800

332. Formation of 7-Hydroxy-Octanoate
   H+ + NADPH + O2 + octanoic acid => H2O + NADP+ + 7-Hydroxy-Octanoate  (cytosol)
   Evidence: PMID 8799296, 2094705

333. Formation of Ethylmalonyl Coa
   butyryl-CoA + CO2 => H+ + Ethylmalonyl Coenzyme A  (cytosol)
   Evidence: PMID 500826, 8283379, 22133302, 8725270

334. Formation of Ethylmalonic Acid
   H2O + Ethylmalonyl Coenzyme A => CoA + H+ + Ethylmalonic Acid  (cytosol)
   Evidence: PMID 500826, 8283379, 22133302, 8725270

335. Formation of Methyl-Succinyl Coa, EC 1.1.1.27
   Ethylmalonyl Coenzyme A => Methyl-Succinyl Coenzyme A  (cytosol)
   Evidence: PMID 8799296, 2094705

336. Formation of Methyl-Succinate
   H2O + Methyl-Succinyl Coenzyme A => CoA + H+ + Methyl-Succinate  (cytosol)
   Evidence: PMID 8799296, 2094705

337. Dehydrogenation of Heptadecanoyl Coa, EC 1.3.8.8
   FAD + heptadecanoyl-CoA => FADH2 + Trans-Delta-2-Heptadecanoyl Coenzyme A  (mitochondria)
   Genes: V3C99_001197
   Note: Harpers illustrated Biochemistry (2009) 28th edition ISBN:9781282335806

338. Hydrolysis of Heptadecenoyl Coa, EC 3.1.2.2
   H2O + Trans-Delta-2-Heptadecanoyl Coenzyme A => CoA + H+ + Trans-Delta-2-Heptadecanoic Acid  (mitochondria)
   Genes: V3C99_002586 or V3C99_013654 or V3C99_015552 or V3C99_017659
   Evidence: PMID 11755680

339. Hydrolysis of Trans, Cis, Cis-2, 11, 14-Eicosatrienoyl Coenzyme A to Trans, Cis, Cis-2, 11, 14-Eicosatrienoic Acid, EC 3.1.2.2
   H2O + trans,cis,cis-2,11,14-eicosatrienoyl-CoA => CoA + H+ + Trans,Cis,Cis-2,11,14-Eicosatrienoic Acid  (cytosol)
   Genes: V3C99_002586 or V3C99_017659
   Evidence: PMID 11755680

Subsystem: Fatty acid oxidation